MNXR154843: Beta alanyl L alanine transport via diffusion extracellular to periplasm

Reaction: Beta alanylL alanine (MNXM1092591) [side 1] = Beta alanylL alanine (MNXM1092591) [side 2]
Mass and charge balanced. Transport between compartments.
Compounds:
- Beta alanylL alanine (MNXM1092591; biggM:balaala)

The same reaction in each source database:
- BiGG BALAALAtex (Beta alanyl L alanine transport via diffusion extracellular to periplasm): Beta alanylL alanine [periplasm] = Beta alanylL alanine [extracellular]
- BiGG EX_balaala_e (Beta alanyl L alanine exchange): Beta alanylL alanine [model boundary] = Beta alanylL alanine [extracellular]
